A glycan

Properties:
  Mass: 2409.2 (Asn)
  Composition: (Gal)2 (GlcNAc)5 (Man)3 (Neu5Ac)2 (Asn)1

Name of this glycan: (Gal)2 (GlcNAc)5 (Man)3 (Neu5Ac)2 (Asn)1
KEGG glycan G10847
